# mitogen-activated protein kinase kinase kinase 4
KEGG ortholog K04428
Symbol: MAP3K4, MEKK4
EC: 2.7.11.25

Pathways
MAPK signaling pathway (map04010)
MAPK signaling pathway - fly (map04013)
Toll and Imd signaling pathway (map04624)
GnRH signaling pathway (map04912)

Functional classification
KEGG Orthology (KO) > Brite Hierarchies > Protein families: metabolism > Protein kinases
Enzymes > 2. Transferases > 2.7  Transferring phosphorus-containing groups > 2.7.11  Protein-serine/threonine kinases > 2.7.11.25  mitogen-activated protein kinase kinase kinase
Protein kinases > Serine/threonine kinases: STE group > STE11 family

Genes in model organisms
Homo sapiens (human): MAP3K4
Mus musculus (house mouse): Map3k4
Drosophila melanogaster (fruit fly): Mekk1
Caenorhabditis elegans (nematode): mtk-1
Rattus norvegicus (rat): Map3k4
Danio rerio (zebrafish): map3k4

Cross-references
GO: 0004709

References
Gerwins P et al. Cloning of a novel mitogen-activated protein kinase kinase kinase, MEKK4, that selectively regulates the c-Jun amino terminal kinase pathway. J Biol Chem 272:8288-95 (1997) PMID:9079650
